# HD type 2
Organism: Homo sapiens
Source: UniProt family, subfamily

Members (6):
- HDAC10, HDAC4, HDAC5, HDAC6, HDAC7, HDAC9